# Solute carrier family 25 member 33 (gene SLC25A33, UniProt Q9BSK2, HMDBP12335); also called Bone marrow stromal cell mitochondrial carrier protein, Protein PNC1, BMSC-MCP, HuBMSC-MCP

Organism: Homo sapiens
Specific function: Mitochondrial transporter that imports/exports pyrimidine nucleotides into and from mitochondria (PubMed:25320081). Transports preferentially uracil, thymine, and cytosine (deoxy)nucleoside di- and triphosphates by an antiport mechanism (PubMed:25320081). Also transports guanine but not adenine (deoxy)nucleotides (PubMed:25320081). Is inhibited strongly by pyridoxal 5'-phosphate, 4,7-diphenyl-1,10-phenanthroline, tannic acid, and mercurials (mercury dichloride, mersalyl acid, p-hydroxymercuribenzoate) (PubMed:25320081). Participates in mitochondrial genome maintenance, regulation of mitochondrial membrane potential and mitochondrial respiration (PubMed:20453889). Upon INS or IGF1 stimulation regulates cell growth and proliferation by controlling mitochondrial DNA replication and transcription, the ratio of mitochondria-to nuclear-encoded components of the electron transport chain resulting in control of mitochondrial ROS production (PubMed:20453889, PubMed:17596519). Participates in dendritic cell endocytosis and may associate with mitochondrial oxidative phosphorylation (PubMed:14715278).
Domains: Mito_carr (PF00153)

## Associated metabolites
4,7-Diphenyl-1,10-phenanthroline; Tannic acid

## Gene Ontology
Biological process: mitochondrion organization; regulation of oxidative phosphorylation; regulation of mitochondrial membrane potential; transcription from mitochondrial promoter; mitochondrial genome maintenance; cellular response to insulin-like growth factor stimulus; mitochondria-nucleus signaling pathway; mitochondrial respiratory chain complex III assembly; pyrimidine nucleotide import into mitochondrion; pyrimidine nucleotide transport; regulation of cell cycle arrest; regulation of reactive oxygen species biosynthetic process; cellular response to insulin stimulus; positive regulation of cell growth; positive regulation of cell proliferation
Cellular component: mitochondrial inner membrane; mitochondrial membrane; integral to membrane
Molecular function: pyrimidine nucleotide transmembrane transporter activity

## References
PMID 15489334, PMID 16710414, PMID 21269460, PMID 14715278, PMID 17596519, PMID 16949250, PMID 20453889, PMID 25320081